Ganglioside GalNAc-GD1a(t18:0)
==============================

SwissLipids class SLM:000758419.
Synonyms: N-acetyl-beta-D-galactosaminyl-(1->4)-[N-acetyl-alpha-neuraminosyl-(2->3)]-beta-D-galactosyl-(1->3)-N-acetyl-beta-D-galactosaminyl-(1->4)-[N-acetyl-alpha-neuraminosyl-(2->3)]-beta-D-galactosyl-(1->4)-beta-D-glucosyl-(1<->1')-ceramide(t18:0)(2-)
Parent class: ganglioside GalNAc-GD1a
Formula: C75H126N5O45R
SMILES: [C@@]1(O[C@H]2[C@H]([C@H](O[C@H]([C@@H]2O)O[C@@H]3[C@H](O[C@@H](OC[C@@H]([C@@H]([C@@H](CCCCCCCCCCCCCC)O)O)NC(=O)*)[C@@H]([C@H]3O)O)CO)CO)O[C@H]4[C@@H]([C@H]([C@@H](O)[C@H](O4)CO)O[C@@H]5O[C@@H]([C@@H]([C@@H]([C@H]5O)O[C@]6(O[C@]([C@@H]([C@H](C6)O)NC(C)=O)([C@@H]([C@@H](CO)O)O)[H])C([O-])=O)O[C@H]7[C@@H]([C@H]([C@@H](O)[C@H](O7)CO)O)NC(C)=O)CO)NC(C)=O)(O[C@]([C@H](NC(=O)C)[C@H](C1)O)([C@@H]([C@H](O)CO)O)[H])C([O-])=O
ChEBI: CHEBI:141800
Lipid structures in the class: 85